Type: synthetic organic

Targets:
β1-adrenoceptor [ADRB1] (agonist, partial agonist; pEC50 9.1-9.3; human; PMID 23614528, 41485077)
β1-adrenoceptor [ADRB1] (agonist, partial agonist; pKi 8.5-8.9; human; PMID 23614528, 41485077, 36351797)
β1-adrenoceptor [ADRB1] (antagonist, partial agonist, selective; pKi 8.8-9.5; human; PMID 23614528, 41485077, 36351797)
β2-adrenoceptor [ADRB2] (agonist, partial agonist; pEC50 7.2-7.3; human; PMID 23614528, 41485077)
β2-adrenoceptor [ADRB2] (agonist, partial agonist; pKi 6.8-7.1; human; PMID 15655528, 23614528, 41485077, 36351797)
β3-adrenoceptor [ADRB3] (agonist, partial agonist; pEC50 5.0; human; PMID 23614528)
β3-adrenoceptor [ADRB3] (agonist, partial agonist; pKi 5.7; human; PMID 15655528, 23614528)

Ligand: ICI89406